EC 1.11.1.13: manganese peroxidase (BRENDA) (part 9 of 10)
Reaction: 2 Mn(II) + 2 H+ + H2O2 = 2 Mn(III) + 2 H2O

Protein in Bacillus subtilis: studied in [Chowdhary 2019]
Natural substrates and products in Bacillus subtilis: 2 Mn(II) + 2 H+ + H2O2 -> 2 Mn(III) + 2 H2O [Chowdhary 2019]
Cofactors in Bacillus subtilis: heme [Chowdhary 2019]
Function in Bacillus subtilis: physiological function (manganese peroxidase is a key contributor in the microbial ligninolytic system. It mainly oxidizes Mn2+ ions that remain present in wood and soils, into more reactive Mn3+ form, stabilized by fungal chelators like oxalic acids. Mn3+ acts as a diffusible redox intermediate, a low molecular weight compound, which breaks phenolic lignin and produces free radicals that have a tendency to disintegrate involuntarily) [Chowdhary 2019]
Source tissue in Bacillus subtilis: culture condition (grown on mineral salt media) [Chowdhary 2019]
Temperature optimum in Bacillus subtilis: 30 °C [Chowdhary 2019]
Application in Bacillus subtilis: biofuel production (microbial MnPs can convert lignin into biomass so that the sugar can be converted into biofuels) [Chowdhary 2019]; environmental protection (manganese peroxidases have a potential for degradation of many xenobiotic compounds and produce polymeric products formulated them into valuable tools for bioremediation purposes) [Chowdhary 2019]; maganese peroxidase (MnP) has a great application potential and ample opportunities in diverse area, such as alcohol, pulp and paper, biofuel,agriculture, cosmetic, textile, and food industries, detailed overview [Chowdhary 2019]
Names used in Bacillus subtilis: Mn2+:H2O2 oxidoreductase [Chowdhary 2019]; MnP [Chowdhary 2019]

Protein in Clitocybula dusenii: agaric white rot basidomycete [Nuske 2002]; studied in [Hofrichter 2002]
Natural substrates and products in Clitocybula dusenii: Mn2+ + H+ + H2O2 -> Mn3+ + H2O (important component of lignin degradation system) [Nuske 2002, Hofrichter 2002]
Substrates and products in Clitocybula dusenii: Mn2+ + H+ + H2O2 -> Mn3+ + H2O [Nuske 2002, Hofrichter 2002]; MnP oxidizes humic substances [Hofrichter 2002]
Metals and ions in Clitocybula dusenii: MnP is induced by Mn2+ [Nuske 2002]
Activators (+) in Clitocybula dusenii: oxalate (potent chelator of Mn3+) [Nuske 2002]
Localisation in Clitocybula dusenii: extracellular [Nuske 2002, Hofrichter 2002]
Molecular weight in Clitocybula dusenii: 42000-43000 Da [Hofrichter 2002]
Temperature optimum in Clitocybula dusenii: 25 °C (assay at) [Nuske 2002]

Protein in Trametes maxima: studied in [Songulashvili 2007, Elisashvili 2009]
Natural substrates and products in Trametes maxima: the enzyme is essential for lignin degradation [Elisashvili 2009]
Substrates and products in Trametes maxima: phenol red + H2O2 -> ? [Songulashvili 2007]
Metals and ions in Trametes maxima: Manganese [Elisashvili 2009]
Specific activity in Trametes maxima: enzyme yield is species-dependent and strain-dependent, the carbon source and lignocellulosic substrate play a crucial role in enzyme production [Elisashvili 2009]
Localisation in Trametes maxima: extracellular [Elisashvili 2009]
Application in Trametes maxima: industry (the ligninolytic enzymes of Basidiomycete are of fundamental importance for the efficient bioconversion of plant residues and they are prospective for the various biotechnological applications in pulp and paper, food, textile and dye industries, bioremediation, cosmetics, analytic biochemistry, and many others) [Elisashvili 2009]
Names used in Trametes maxima: manganese peroxidase [Elisashvili 2009]; manganese-dependent peroxidase [Elisashvili 2009]; MnP [Elisashvili 2009]

Protein in Basidiomycota: studied in [Kenkebashvili 2009, Elisashvili 2009]
Natural substrates and products in Basidiomycota: the enzyme is essential for lignin degradation [Elisashvili 2009]
Metals and ions in Basidiomycota: Manganese [Kenkebashvili 2009, Elisashvili 2009]
Specific activity in Basidiomycota: enzyme yield is species-dependent and strain-dependent, the carbon source and lignocellulosic substrate play a crucial role in enzyme production [Elisashvili 2009]
Expression in Basidiomycota: up-regulated (enzyme synthesis is species- and strain-dependent) [Kenkebashvili 2009]
Localisation in Basidiomycota: extracellular [Elisashvili 2009]
Application in Basidiomycota: industry (the ligninolytic enzymes of Basidiomycete are of fundamental importance for the efficient bioconversion of plant residues and they are prospective for the various biotechnological applications in pulp and paper, food, textile and dye industries, bioremediation, cosmetics, analytic biochemistry, and many others) [Elisashvili 2009]
Names used in Basidiomycota: manganese peroxidase [Kenkebashvili 2009, Elisashvili 2009]; MnP [Kenkebashvili 2009, Elisashvili 2009]; manganese-dependent peroxidase [Elisashvili 2009]

Protein in Trametes ochracea / Trichaptum biforme: studied in [Kenkebashvili 2009, Elisashvili 2009]
Natural substrates and products in Trametes ochracea / Trichaptum biforme: the enzyme is essential for lignin degradation [Elisashvili 2009]
Metals and ions in Trametes ochracea / Trichaptum biforme: Manganese [Kenkebashvili 2009, Elisashvili 2009]
Specific activity in Trametes ochracea / Trichaptum biforme: 340-350 U/l [Kenkebashvili 2009]; enzyme yield is species-dependent and strain-dependent, the carbon source and lignocellulosic substrate play a crucial role in enzyme production [Elisashvili 2009]
Localisation in Trametes ochracea / Trichaptum biforme: extracellular [Elisashvili 2009]
Application in Trametes ochracea / Trichaptum biforme: industry (the ligninolytic enzymes of Basidiomycete are of fundamental importance for the efficient bioconversion of plant residues and they are prospective for the various biotechnological applications in pulp and paper, food, textile and dye industries, bioremediation, cosmetics, analytic biochemistry, and many others) [Elisashvili 2009]
Names used in Trametes ochracea / Trichaptum biforme: manganese peroxidase [Kenkebashvili 2009, Elisashvili 2009]; MnP [Kenkebashvili 2009, Elisashvili 2009]; manganese-dependent peroxidase [Elisashvili 2009]

Protein in Irpex lacteus F17: A0A2P1C6N7 [Duan 2018]; S4W784 [Li 2019, Chowdhary 2019]
Natural substrates and products in Irpex lacteus F17: 2 Mn(II) + 2 H+ + H2O2 -> 2 Mn(III) + 2 H2O [Duan 2018, Li 2019, Chowdhary 2019]
Substrates and products in Irpex lacteus F17: 2,2'-azino-bis(3-ethylbenzothiazoline-6-sulfonic acid) + 2 H+ + H2O2 -> oxidized 2,2'-azino-bis(3-ethylbenzothiazoline-6-sulfonic acid) + 2 H2O (ABTS) [Duan 2018, Li 2019]; 2,6-dimethoxyphenol + 2 H+ + H2O2 -> oxidized 2,6-dimethoxyphenol + 2 H2O [Duan 2018, Li 2019]; guaiacol + 2 H+ + H2O2 -> oxidized guaiacol + 2 H2O [Duan 2018]; no activity with veratryl alcohol (VA) [Duan 2018]; 1,4-benzenediol + 2 H+ + H2O2 -> ? + 2 H2O [Li 2019]; the oxidation of guaiacol mainly belongs to a series of polymeric reactions of radicals initiated by isozyme Il-MnP1,whether they are in the presence and absence of Mn2+ at either pH 4.0 or pH 7.4. Both wild-type Il-MnP1 and the variants exhibit negligible activity on veratryl alcohol oxidation in the absence of Mn2+ [Li 2019]; gallic acid + H2O2 -> ? [Chowdhary 2019]

Protein in Acinetobacter baumannii: studied in [Chowdhary 2019]
Natural substrates and products in Acinetobacter baumannii: 2 Mn(II) + 2 H+ + H2O2 -> 2 Mn(III) + 2 H2O [Chowdhary 2019]
Cofactors in Acinetobacter baumannii: heme [Chowdhary 2019]
Function in Acinetobacter baumannii: physiological function (manganese peroxidase is a key contributor in the microbial ligninolytic system. It mainly oxidizes Mn2+ ions that remain present in wood and soils, into more reactive Mn3+ form, stabilized by fungal chelators like oxalic acids. Mn3+ acts as a diffusible redox intermediate, a low molecular weight compound, which breaks phenolic lignin and produces free radicals that have a tendency to disintegrate involuntarily) [Chowdhary 2019]
Source tissue in Acinetobacter baumannii: culture condition:rice straw-grown cell [Chowdhary 2019]
Application in Acinetobacter baumannii: biofuel production (microbial MnPs can convert lignin into biomass so that the sugar can be converted into biofuels) [Chowdhary 2019]; environmental protection (manganese peroxidases have a potential for degradation of many xenobiotic compounds and produce polymeric products formulated them into valuable tools for bioremediation purposes) [Chowdhary 2019]; maganese peroxidase (MnP) has a great application potential and ample opportunities in diverse area, such as alcohol, pulp and paper, biofuel, agriculture, cosmetic, textile, and food industries, detailed overview [Chowdhary 2019]
Names used in Acinetobacter baumannii: Mn2+:H2O2 oxidoreductase [Chowdhary 2019]; MnP [Chowdhary 2019]

Protein in Lenzites betulinus: studied in [Hoshino 2002]
Metals and ions in Lenzites betulinus: Mn2+ (activates) [Hoshino 2002]
Source tissue in Lenzites betulinus: culture filtrate [Hoshino 2002]
Subunits in Lenzites betulinus: x * 40000, SDS-PAGE [Hoshino 2002]
Molecular weight in Lenzites betulinus: 40000 Da (x * 40000, SDS-PAGE) [Hoshino 2002]
pI in Lenzites betulinus: 6.2 (isoelectric focusing) [Hoshino 2002]
Thermal stability in Lenzites betulinus: 60 °C (60 min, enzyme retains more than 60% of the initial activity) [Hoshino 2002]
Stability in Lenzites betulinus: enzyme retains more than 60% of the initial activity after exposure to 10 mM hydrogen peroxide for 5 min at 37°C [Hoshino 2002]
Names used in Lenzites betulinus: L-MnP [Hoshino 2002]

Protein in Trametes pubescens: studied in [Elisashvili 2009]
Natural substrates and products in Trametes pubescens: the enzyme is essential for lignin degradation [Elisashvili 2009]
Metals and ions in Trametes pubescens: Manganese [Elisashvili 2009]
Specific activity in Trametes pubescens: enzyme yield is species-dependent and strain-dependent, the carbon source and lignocellulosic substrate play a crucial role in enzyme production [Elisashvili 2009]
Localisation in Trametes pubescens: extracellular [Elisashvili 2009]
Application in Trametes pubescens: industry (the ligninolytic enzymes of Basidiomycete are of fundamental importance for the efficient bioconversion of plant residues and they are prospective for the various biotechnological applications in pulp and paper, food, textile and dye industries, bioremediation, cosmetics, analytic biochemistry, and many others) [Elisashvili 2009]
Names used in Trametes pubescens: manganese peroxidase [Elisashvili 2009]; manganese-dependent peroxidase [Elisashvili 2009]; MnP [Elisashvili 2009]

Protein in Enterobacter cloacae / Klebsiella aerogenes / Salmonella enterica: studied in [Kumar 2018]
Natural substrates and products in Enterobacter cloacae / Klebsiella aerogenes / Salmonella enterica: 2 Mn(II) + 2 H+ + H2O2 -> 2 Mn(III) + 2 H2O [Kumar 2018]
Cofactors in Enterobacter cloacae / Klebsiella aerogenes / Salmonella enterica: heme [Kumar 2018]
Function in Enterobacter cloacae / Klebsiella aerogenes / Salmonella enterica: evolution (DNA sequence comparisons and phylogenetic analysis and tree) [Kumar 2018]; GS-MS analysis of organic compounds and products in the ethyl acetate extracted untreated and bacterially-treated sucrose glutamic acid-Maillard reaction products (SGA-MRPs) solution, overview [Kumar 2018]; physiological function (a potential aerobic bacterial consortium is identified consisting of Klebsiella pneumoniae (KU726953), Salmonella enterica (KU726954), Enterobacter aerogenes (KU726955), Enterobacter cloaceae (KU726957) that show optimum production of maganese peroxidase (MnP) and laccase at 120 and 144 h of growth, respectively. The bacterial consortium causes decolourisation of Maillard reactions products (MRPs) up to 70% in presence of glucose (1%), peptone (0.1%) at optimum pH (8.1), temperature (37°C) and shaking speed (180 rpm) within 192 h of incubation, method optimization and evaluation, overview. The reduction of colour of sucrose glutamic acid-Maillard reaction products (SGA-MRPs) correlates with shifting of absorption peaks in UV-Vis spectrophotometry analysis. Further, the changing of functional group in FT-IR data shows appearance of new peaks and GC-MS analysis of degraded sample revealed the depolymerisation of complex MRPs. Maillard reactions products (MRPs) are a major colorant of distillery effluent. They are a major source of environmental pollution due to their complex structures and recalcitrant nature. The toxicity evaluation using seed of Phaseolus mungo L. reveals a reduction of toxicity of MRPs after bacterial treatment) [Kumar 2018]
pH optimum in Enterobacter cloacae / Klebsiella aerogenes / Salmonella enterica: 7 (assay at) [Kumar 2018]
Temperature optimum in Enterobacter cloacae / Klebsiella aerogenes / Salmonella enterica: 37 °C (assay at) [Kumar 2018]
Names used in Enterobacter cloacae / Klebsiella aerogenes / Salmonella enterica: MnP [Kumar 2018]

Protein in Abortiporus biennis: studied in [Hofrichter 2002, Erden 2009]
Substrates and products in Abortiporus biennis: Mn2+ + H+ + H2O2 -> Mn3+ + H2O [Hofrichter 2002]; 2,6-dimethoxyphenol + H2O2 -> ? [Erden 2009]; guaiacol + ? -> ? [Erden 2009]
Metals and ions in Abortiporus biennis: Mn2+ [Erden 2009]
Source tissue in Abortiporus biennis: fruit body [Erden 2009]
Molecular weight in Abortiporus biennis: 38000-45000 Da [Hofrichter 2002]
Names used in Abortiporus biennis: manganese peroxidase [Erden 2009]

Protein in Gelatoporia subvermispora B: MnP6 (M2REM6) [Fernandez-Fueyo 2014]; A0A2I7M8U2, A0A2I7M8W6, MnP-2 (O42736) [Lin 2018]
Natural substrates and products in Gelatoporia subvermispora B: 2 Mn(II) + 2 H+ + H2O2 -> 2 Mn(III) + 2 H2O [Lin 2018]
Substrates and products in Gelatoporia subvermispora B: 2 Mn(II) + 2 H+ + H2O2 -> 2 Mn(III) + 2 H2O [Fernandez-Fueyo 2014]; 2 veratryl alcohol + H2O2 -> 2 veratraldehyde + H2O (no substrate of wild-type) [Fernandez-Fueyo 2014]; 2,2'-azino-bis(3-ethylbenzthiazole-6-sulfonic acid) + H2O2 -> ? (no substrate of wild-type) [Fernandez-Fueyo 2014]; Reactive Black 5 + H2O2 -> ? + H2O (no substrate of wild-type) [Fernandez-Fueyo 2014]; 2,6-dimethoxyphenol + 2 H+ + H2O2 -> oxidized 2,6-dimethoxyphenol + 2 H2O [Lin 2018]

Protein in Pseudolagarobasidium sp. PP17-33: fruiting bodies of basidiomycete fungi found on decayed or fallen wood are collected from various parts of Thailand, e.g. provinces of Chaiyaphum, Nakhon Phanom, Sakon Nakhon and Udon Thani [Thamvithayakorn 2019]
Natural substrates and products in Pseudolagarobasidium sp. PP17-33: 2 Mn(II) + 2 H+ + H2O2 -> 2 Mn(III) + 2 H2O [Thamvithayakorn 2019]
Substrates and products in Pseudolagarobasidium sp. PP17-33: MnP activity is determined by monitoring the oxidation of 2,6-dimethoxyphenol (DMP) as the oxidation of Mn2+ to Mn3+ by following the formation of the Mn3+-tartrate complex at 469 nm [Thamvithayakorn 2019]
Cofactors in Pseudolagarobasidium sp. PP17-33: heme [Thamvithayakorn 2019]
Specific activity in Pseudolagarobasidium sp. PP17-33: screening of enzyme activity duirng optimization of enzyme production method from Pseudolagarobasidium sp. PP17-33, overview [Thamvithayakorn 2019]
Source tissue in Pseudolagarobasidium sp. PP17-33: fruit body [Thamvithayakorn 2019]; the white-rot fungus Pseudolagarobasidium sp. PP17-33 can be utilized for valuable manganese peroxidase (MnP) enzyme production from oil palm decanter cake. Optimization to enhance the production of enzymes through solid-state fermentation is performed using Plackett-Burman design and response surface methodology. The highest observed MnP is 5.156 U/gds, which enhanceds yield by 1.94fold from the non-optimization. The optimized medium (mg/g of OPDC) consists of 0.852 mg CuSO4/5H2O, 13.512 mg glucose, 2 mg yeast extract, 0.2 mg KH2PO4, 1.5 mg MgSO4/7H2O, 0.01 mg FeSO4/7H2O, 0.15 mg MnSO4/H2O, 0.01 mg ZnSO4/7H2O and 0.3 mg Tween 80, pH 5.0, when incubated at 30°C for 7 days. The most significant variables of MnP productions are CuSO4/5H2O and glucose concentrations [Thamvithayakorn 2019]
Names used in Pseudolagarobasidium sp. PP17-33: MnP [Thamvithayakorn 2019]

Protein in Cerrena unicolor BBP6: A0A7D5FUQ6 [Zhang 2020, Zhang 2018, Chowdhary 2019]
Natural substrates and products in Cerrena unicolor BBP6: 2 Mn(II) + 2 H+ + H2O2 -> 2 Mn(III) + 2 H2O [Zhang 2020, Zhang 2018, Chowdhary 2019]
Substrates and products in Cerrena unicolor BBP6: bromophenol blue + H2O2 -> ? (dye decolorization) [Zhang 2020, Zhang 2018]; crystal violet + H2O2 -> ? (dye decolorization) [Zhang 2020, Zhang 2018]; isozyme MnP3 shows a broad substrate specificity [Zhang 2020]; Remazol Brilliant Blue R + H2O2 -> ? (dye decolorization) [Zhang 2020, Zhang 2018]; evaluation of the dye decolorization ability of the purified enzyme, MnP-BBP6, the enzyme is used to decolorize different types of synthetic dyes including RBBR, Congo red (CR), brilliant blue R (BBR), methyl orange (MO), bromophenol blue (BPB), and crystal violet (CV). Denim bleaching by the purified MnP-BBP6 [Zhang 2018]; gallic acid + H2O2 -> ? [Chowdhary 2019]

Protein in Agaricus bisporus: MnP1 and MnP2, ligninolytic fungus [Lankinen 2001]; studied in [Hofrichter 2002]
Substrates and products in Agaricus bisporus: Mn2+ + H+ + H2O2 -> Mn3+ + H2O [Lankinen 2001, Hofrichter 2002]
Localisation in Agaricus bisporus: extracellular [Lankinen 2001, Hofrichter 2002]
Molecular weight in Agaricus bisporus: 40000 Da [Lankinen 2001, Hofrichter 2002]
pH optimum in Agaricus bisporus: MnP1: pI 3.25, MnP2: pI 3.3 [Lankinen 2001]
Purification in Agaricus bisporus: MnP1 and MnP2 [Lankinen 2001]

Protein in Pleurotus ostreatus CBS 411.71: studied in [Sarkar 1997, Martinez 1996]
Natural substrates and products in Pleurotus ostreatus CBS 411.71: Mn2+ + H+ + H2O2 -> Mn3+ + H2O (involved in lignin-degradation) [Sarkar 1997, Martinez 1996]
Substrates and products in Pleurotus ostreatus CBS 411.71: Mn2+ + H+ + H2O2 -> Mn3+ + H2O (oxidizes Mn2+ as the best substrate) [Sarkar 1997]; in absence of Mn2+ the enzyme oxidizes 2,2-azino-di-3-ethylbenzothiazoline-6-sulfonate [Sarkar 1997, Martinez 1996]; Mn2+-independent peroxidase activity on 2,6-dimethoxyphenol and veratryl alcohol [Sarkar 1997, Martinez 1996]; Mn2+-independent oxidase activity on NAD(P)H [Sarkar 1997, Martinez 1996]; Mn2+ + H+ + H2O2 -> Mn3+ + H2O (product: Mn3+ oxidizes 2,6-dimethoxyphenol) [Martinez 1996]

Protein in Bjerkandera sp. BOS55: 2 isoenzymes: BOS1 and BOS2 [Palma 2000]; studied in [Feijoo 2008]
Substrates and products in Bjerkandera sp. BOS55: 2,6-dimethoxyphenol + Mn2+ + H2O2 <=> coerulignone + Mn3+ + H2O [Palma 2000]; Mn2+ + H+ + H2O2 -> Mn3+ + H2O (product: Mn3+ oxidizes 2,6-dimethoxyphenol) [Palma 2000]; Mn-mediated and Mn-independent activity on phenolic and non-phenolic aromatic substrates [Palma 2000]; Mn2+-independent peroxidase activity on 2,6-dimethoxyphenol and veratryl alcohol [Palma 2000]; veratryl alcohol + H2O2 + H+ <=> ? [Palma 2000]

Protein in Trametes hirsuta: studied in [Hofrichter 2002, Erden 2009]
Substrates and products in Trametes hirsuta: Mn2+ + H+ + H2O2 -> Mn3+ + H2O [Hofrichter 2002]; 2,6-dimethoxyphenol + H2O2 -> ? [Erden 2009]
Metals and ions in Trametes hirsuta: Mn2+ [Erden 2009]
Source tissue in Trametes hirsuta: fruit body [Erden 2009]
Molecular weight in Trametes hirsuta: 40000-45000 Da [Hofrichter 2002]
Names used in Trametes hirsuta: manganese peroxidase [Erden 2009]

Protein in Bjerkandera adusta UAMH 8258: studied in [Wang 2002]
Substrates and products in Bjerkandera adusta UAMH 8258: Mn2+ + H+ + H2O2 -> Mn3+ + H2O [Wang 2002]; Mn2+-dependent and Mn2+-independent peroxidase activities, substrates: 2,6-dimethoxyphenol, 2,2-azino-di-3-ethylbenzothiazoline-6-sulfonate, guaiacol and veratryl alcohol [Wang 2002]; enzyme oxidizes 4-aminophenol and hydroquinone [Wang 2002]; enzyme oxidizes 2,2-azino-di-3-ethylbenzothiazoline-6-sulfonate [Wang 2002]; enzyme oxidizes 2,6-dimethoxyphenol [Wang 2002]

Protein in Dichomitus squalens CBS 432.34: 2 isoenzymes: MnP1 and MnP2, syn. Polyporus anceps [Perie 1996]
Substrates and products in Dichomitus squalens CBS 432.34: no oxidation of Co2+ [Perie 1996]; enzyme oxidizes a variety of organic compounds in presence, but not in absence of Mn2+ [Perie 1996]; catalytic cycle with oxidized intermediates MnP compound I and II [Perie 1996]; no activity with veratryl alcohol [Perie 1996]; no oxidation of Fe2+, Cu2+, Zn2+ [Perie 1996]

Protein in Lentinus tigrinus 8/18: 8/18 [Lisov 2003]
Substrates and products in Lentinus tigrinus 8/18: 2,2'-azino-bis(3-ethylbenzothiazoline-6-sulphonate) + H2O2 -> ? (in absence or presence of Mn2+) [Lisov 2003]; 2,4,6-trichlorophenol + H2O2 -> ? (no oxidation in absence of Mn2+) [Lisov 2003]; 2,6-dimethoxyphenol + H2O2 -> ? (reaction in absence or in presence of Mn2+) [Lisov 2003]; guaiacol + H2O2 -> ? (no oxidation in absence of Mn2+) [Lisov 2003]; o-dianisidine + H2O2 -> ? (in absence or in presence of of Mn2+) [Lisov 2003]

Protein in Trichophyton rubrum LSK-27: LSK-27 [Bermek 2004]
Substrates and products in Trichophyton rubrum LSK-27: H2O2 + 2,2'-azino-bis(3-ethyl)-benzothiazoline-6-sulfonic acid -> H2O + ? (oxidized at a faster rate in presence of Mn(II) than in absence of Mn(II)) [Bermek 2004]; H2O2 + 2,6-dimethoxyphenol -> H2O + ? (oxidized at a faster rate in presence of Mn(II) than in absence of Mn(II)) [Bermek 2004]; H2O2 + guaiacol -> H2O + ? (oxidized at a faster rate in presence of Mn(II) than in absence of Mn(II)) [Bermek 2004]; Mn2+ + H2O2 -> Mn3+ + H2O [Bermek 2004]; no oxidation of veratryl alcohol [Bermek 2004]

Protein in Phanerodontia chrysosporium BKM-F-1767: BKM-F-1767 [Hwang 2008]; studied in [Wen 2010]
Substrates and products in Phanerodontia chrysosporium BKM-F-1767: 4-(4-hydroxy-3-methoxy-phenyl)-2-butanone + H2O2 -> 4-[6,2'-dihydroxy-5,3'-dimethoxy-5'-(3-oxo-butyl)-biphenyl]-butan-2-one + 4-(4-hydroxy-3-methoxyphenyl)-3-buten-2-one + 4-[6,2'-dihydroxy-5,3'-dimethoxy-5'-(3-oxo-butyl)-biphenyl]-3-buten-2-one + 3-(3-oxo-butyl)-hexa-2,4-dienedioic acid-1-methyl ester (3-(3-oxo-butyl)-hexa-2,4-dienedioic acid-1-methyl ester is the dominant product) [Hwang 2008]; guaiacol + H2O2 -> ? [Hwang 2008]; Mn2+ + H2O2 + oxytetracycline -> Mn3+ + ? [Wen 2010]; Mn2+ + H2O2 + tetracycline -> Mn3+ + ? [Wen 2010]

Protein in Schizophyllum sp. F17: studied in [Cheng 2007]
Substrates and products in Schizophyllum sp. F17: 2,2'-azino-bis(3-ethyl-benzothiazoline-6-sulfonic acid) + H2O2 -> ? [Cheng 2007]; 2,6-dimethoxyphenol + H2O2 -> ? [Cheng 2007]; guaiacol + H2O2 -> ? [Cheng 2007]; Mn2+ + H+ + H2O2 -> Mn3+ + H2O [Cheng 2007]; the enzyme efficiently decolorized azo dyes such as Congo Red, Orange G and Orange IV [Cheng 2007]

Protein in Lentinus tigrinus 577.79 / Lentinus tigrinus CBS 577.79: studied in [Petruccioli 2009]
Natural substrates and products in Lentinus tigrinus 577.79 / Lentinus tigrinus CBS 577.79: Mn2+ + H+ + H2O2 -> Mn3+ + H2O [Petruccioli 2009]
Substrates and products in Lentinus tigrinus 577.79 / Lentinus tigrinus CBS 577.79: 2,2'-azinobis(3-ethylbenzothiazoline-6-sulfonic acid) + Mn2+ + ? -> ? [Petruccioli 2009]; 2,6-dimethoxyphenol + H2O2 -> ? (the highest relative activity for 2,6-dimethoxyphenol oxidation is observed in the presence of 10 mM malonate) [Petruccioli 2009]; guaiacol + H2O2 -> ? [Petruccioli 2009]; pyrogallol + H2O2 -> ? [Petruccioli 2009]

Protein in Cortinarius sp. 2 / Ganoderma carnosum / Lepista nuda / Lyophyllum subglobisporium / Ramaria stricta: studied in [Erden 2009]
Substrates and products in Cortinarius sp. 2 / Ganoderma carnosum / Lepista nuda / Lyophyllum subglobisporium / Ramaria stricta: 2,6-dimethoxyphenol + H2O2 -> ? [Erden 2009]; guaiacol + H2O2 -> ? [Erden 2009]
Metals and ions in Cortinarius sp. 2 / Ganoderma carnosum / Lepista nuda / Lyophyllum subglobisporium / Ramaria stricta: Mn2+ [Erden 2009]
Source tissue in Cortinarius sp. 2 / Ganoderma carnosum / Lepista nuda / Lyophyllum subglobisporium / Ramaria stricta: fruit body [Erden 2009]
Names used in Cortinarius sp. 2 / Ganoderma carnosum / Lepista nuda / Lyophyllum subglobisporium / Ramaria stricta: manganese peroxidase [Erden 2009]

Protein in Moniliophthora roreri MCA 2997: Moror_3885 (V2XS39) [Bronikowski 2018]
Natural substrates and products in Moniliophthora roreri MCA 2997: 2 Mn(II) + 2 H+ + H2O2 -> 2 Mn(III) + 2 H2O [Bronikowski 2018]
Substrates and products in Moniliophthora roreri MCA 2997: 2,2'-azino-bis(3-ethylbenzothiazoline-6-sulfonic acid) + 2 H+ + H2O2 -> oxidized 2,2'-azino-bis(3-ethylbenzothiazoline-6-sulfonic acid) + 2 H2O (substrate of A172W variants mutant enzymes) [Bronikowski 2018]; 2,6-dimethoxyphenol + 2 H+ + H2O2 -> oxidized 2,6-dimethoxyphenol + 2 H2O (substrate of A172W variants mutant enzymes, very low activity with the wild-type enzyme) [Bronikowski 2018]; the phenolic and non-phenolic lignin dimers guaiacylglycerol-beta-guaiacyl ether (Ge) and veratrylglycerol-beta-guaiacyl ether (Ve) are tested as substrates at pH 3.0-5.0. The phenolic lignin dimer Ge is barely oxidized by the wild-type enzyme (2% conversion), but after introduction of the A172W mutation around 33% can be degraded at pH 3.0 and pH 4.0, and around 15% at pH 5.0. All additional mutations (except for A269R) further increased the activity towards guaiacylglycerol-beta-guaiacyl ether at pH 3.0 and pH 4.0, with the A172W K168V mutant showing the highest conversion of up to 56% at pH 3.0. The more recalcitrant non-phenolic lignin dimer veratrylglycerol-beta-guaiacyl ether is oxidized only by the mutants, but not by the wild-type enzyme. The activity of the mutants is more similar to the substrate specificity of EC 1.11.1.14. The wild-type enzyme and the mutants are active with dyes: crystal violet, methyl orange, alizarin red S, indigo carmine, and remazol brilliant blue R, except for the poor activity of the wild-type enzyme with alizarin red S, overview. The mutants show similar tendencies, decolorization at pH 3.0 is stronger than that with wild-type enzyme. The wild-type MrMnP1 is able to convert ABTS, 2,6-DMP, and Mn2+, but not high-redox-potential substrates, such as Reactive Black 5 or veratryl alcohol [Bronikowski 2018]; Reactive Black 5 + 2 H+ + H2O2 -> oxidized Reactive Black 5 + 2 H2O (dye decolorization, substrate of A172W variants mutant enzymes) [Bronikowski 2018]

References:
[Lankinen 2001] Lankinen, V.P.; Bonnen, A.M.; Anton, L.H.; Wood, D.A.; Kalkkinen, N.; Hatakka, A.; Thurston, C.F. Characteristics and N-terminal amino acid sequence of manganese peroxidase from solid substrate cultures of Agaricus bisporus (2001), Appl. Microbiol. Biotechnol., 55, 170-176.
[Wang 2002] Wang, Y.; Vazquez-Duhalt, R.; Pickard, M.A. Purification, characterization, and chemical modification of manganese peroxidase from Bjerkandera adusta UAMH 8258 (2002), Curr. Microbiol., 45, 77-87.
[Perie 1996] Perie, F.H.; Sheng, D.; Gold, M.H. Purification and characterization of two manganese peroxidase isoenzymes from the white-rot basidiomycete Dichomitus squalens (1996), Biochim. Biophys. Acta, 1297, 139-148.
[Sarkar 1997] Sarkar, S.; Martinez, A.T.; Martinez, M.J. Biochemical and molecular characterization of a manganese peroxidase isoenzyme from Pleurotus ostreatus (1997), Biochim. Biophys. Acta, 1339, 23-30.
[Martinez 1996] Martinez, M.J.; Ruiz-Duenas, F.J.; Guillen, F.; Martinez, A.T. Purification and catalytic properties of two manganese peroxidase isoenzymes from Pleurotus eryngii (1996), Eur. J. Biochem., 237, 424-432.
[Nuske 2002] Nuske, J.; Scheibner, K.; Dornberger, U.; Ullrich, R.; Hofrichter, M. Large scale production of manganese-peroxidase using agaric white-rot fungi (2002), Enzyme Microb. Technol., 30, 556-561.
[Palma 2000] Palma, C.; Martinez, A.T.; Lema, J.M.; Martinez, M.J. Different fungal manganese-oxidizing peroxidases: A comparison between Bjerkandera sp. and Phanerochaete chrysosporium (2000), J. Biotechnol., 77, 235-245.
[Hofrichter 2002] Hofrichter, M. Review: Lignin conversion by manganese peroxidase (MnP) (2002), Enzyme Microb. Technol., 30, 454-466.
[Lisov 2003] Lisov, A.V.; Leontievsky, A.A.; Golovleva, L.A. Hybrid Mn-peroxidase from the ligninolytic fungus Panus tigrinus 8/18. Isolation, substrate specificity, and catalytic cycle (2003), Biochemistry, 68, 1027-1035.
[Bermek 2004] Bermek, H.; Yazici, H.; Ozturk, H.; Tamerler, C.; Jung, H.; Li, K.; Brown, K.M.; Ding, H.; Xu, F. Purification and characterization of manganese peroxidase from wood-degrading fungus Trichophyton rubrum LSK-27 (2004), Enzyme Microb. Technol., 35, 87-92.
[Hoshino 2002] Hoshino, F.; Kajino, T.; Sugiyama, H.; Asami, O.; Takahashi, H. Thermally stable and hydrogen peroxide tolerant manganese peroxidase (MnP) from Lenzites betulinus (2002), FEBS Lett., 530, 249-252.
[Hwang 2008] Hwang, S.; Lee, C.H.; Ahn, I.S.; Park, K. Manganese peroxidase-catalyzed oxidative degradation of vanillylacetone (2008), Chemosphere, 72, 572-577.
[Cheng 2007] Cheng, X.; Jia, R.; Li, P.; Tu, S.; Zhu, Q.; Tang, W.; Li, X. Purification of a new manganese peroxidase of the white-rot fungus Schizophyllum sp. F17, and decolorization of azo dyes by the enzyme (2007), Enzyme Microb. Technol., 41, 258-264.
[Songulashvili 2007] Songulashvili, G.; Elisashvili, V.; Wasser, S.P.; Nevo, E.; Hadar, Y. Basidiomycetes laccase and manganese peroxidase activity in submerged fermentation of food industry wastes (2007), Enzyme Microb. Technol., 41, 57-61.
[Feijoo 2008] Feijoo, G.; Moreira, M.T.; Alvarez, P.; Lu-Chau, T.A.; Lema, J.M. Evaluation of the enzyme manganese peroxidase in an industrial sequence for the lignin oxidation and bleaching of eucalyptus kraft pulp (2008), J. Appl. Polym. Sci., 109, 1319-1327.
[Kenkebashvili 2009] Kenkebashvili, N.; Elisashvili, V.; Hadar, Y. Effect of nutrient medium composition on laccase and manganese peroxidase activity in medicinal mushrooms (2009), Int. J. Med. Mushr., 11, 191-198.
[Petruccioli 2009] Petruccioli, M.; Frasconi, M.; Quaratino, D.; Covino, S.; Favero, G.; Mazzei, F.; Federici, F.; DAnnibale, A. Kinetic and redox properties of MnP II, a major manganese peroxidase isoenzyme from Panus tigrinus CBS 577.79 (2009), J. Biol. Inorg. Chem., 14, 1153-1163.
[Elisashvili 2009] Elisashvili, V.; Kachlishvili, E. Physiological regulation of laccase and manganese peroxidase production by white-rot Basidiomycetes (2009), J. Biotechnol., 144, 37-42.
[Erden 2009] Erden, E.; Cigdem Ucar, M.; Gezer, T.; Pazarlioglu, N. Screening for ligninolytic enzymes from autochthonous fungi and applications for decolorization of Remazole Marine Blue (2009), Braz. J. Microbiol., 40, 346-353.
[Fernandez-Fueyo 2014] Fernandez-Fueyo, E.; Ruiz-Duenas, F.J.; Martinez, A.T. Engineering a fungal peroxidase that degrades lignin at very acidic pH (2014), Biotechnol. Biofuels, 7, 114 .
[Wen 2010] Wen, X.; Jia, Y.; Li, J. Enzymatic degradation of tetracycline and oxytetracycline by crude manganese peroxidase prepared from Phanerochaete chrysosporium (2010), J. Hazard. Mater., 177, 924-928 .
[Thamvithayakorn 2019] Thamvithayakorn, P.; Phosri, C.; Pisutpaisal, N.; Krajangsang, S.; Whalley, A.J.S.; Suwannasai, N. Utilization of oil palm decanter cake for valuable laccase and manganese peroxidase enzyme production from a novel white-rot fungus, Pseudolagarobasidium sp. PP17-33 (2019), 3 Biotech, 9, 417 .
[Duan 2018] Duan, Z.; Shen, R.; Liu, B.; Yao, M.; Jia, R. Comprehensive investigation of a dye-decolorizing peroxidase and a manganese peroxidase from Irpex lacteus F17, a lignin-degrading basidiomycete (2018), AMB Express, 8, 119 .
[Zhang 2020] Zhang, H.; Zhang, X.; Geng, A. Expression of a novel manganese peroxidase from Cerrena unicolor BBP6 in Pichia pastoris and its application in dye decolorization and PAH degradation (2020), Biochem. Eng. J., 153, 107402 .
[Bronikowski 2018] Bronikowski, A.; Koschorreck, K.; Urlacher, V.B. Redesign of a new manganese peroxidase highly expressed in Pichia pastoris towards a lignin-degrading versatile peroxidase (2018), ChemBioChem, 19, 2481-2489 .
[Li 2019] Li, L.; Liu, B.; Yang, J.; Zhang, Q.; He, C.; Jia, R. Catalytic properties of a short manganese peroxidase from Irpex lacteus F17 and the role of Glu166 in the Mn2+-independent activity (2019), Int. J. Biol. Macromol., 136, 859-869 .
[Zhang 2018] Zhang, H.; Zhang, J.; Zhang, X.; Geng, A. Purification and characterization of a novel manganese peroxidase from white-rot fungus Cerrena unicolor BBP6 and its application in dye decolorization and denim bleaching (2018), Process Biochem., 66, 222-229 .
[Lin 2018] Lin, M.I.; Nagata, T.; Katahira, M. High yield production of fungal manganese peroxidases by E. coli through soluble expression, and examination of the activities (2018), Protein Expr. Purif., 145, 45-52 .
[Chowdhary 2019] Chowdhary, P.; Shukla, G.; Raj, G.; Ferreira, L.; Bharagava, R. Microbial manganese peroxidase a ligninolytic enzyme and its ample opportunities in research (2019), SN Appl. Sci., 1, 45 .
[Kumar 2018] Kumar, V.; Chandra, R. Characterisation of manganese peroxidase and laccase producing bacteria capable for degradation of sucrose glutamic acid-Maillard reaction products at different nutritional and environmental conditions (2018), World J. Microbiol. Biotechnol., 34, 32 .